RHEA:18001: phosphatidylinositol deacylase

Enzyme classification: EC 3.1.1.52, phosphatidylinositol deacylase
Equation: a 1,2-diacyl-sn-glycero-3-phospho-(1D-myo-inositol) + H2O = a 1-acyl-sn-glycero-3-phospho-(1D-myo-inositol) + a fatty acid + H(+)
Left side:
- a 1,2-diacyl-sn-glycero-3-phospho-(1D-myo-inositol) [1-phosphatidyl-1D-myo-inositol(1−)]: CHEBI:57880; formula C11H16O13PR2, charge -1; SMILES *C(=O)OC[C@H](COP(=O)([O-])O[C@@H]1[C@H](O)[C@H](O)[C@@H](O)[C@H](O)[C@H]1O)OC(*)=O
- H2O [water]: CHEBI:15377; formula H2O, charge 0; SMILES O
Right side:
- a 1-acyl-sn-glycero-3-phospho-(1D-myo-inositol) [1-acyl-sn-glycero-3-phospho-1D-myo-inositol(1−)]: CHEBI:64771; formula C10H17O12PR, charge -1; SMILES *C(=O)OC[C@@H](O)COP(=O)([O-])O[C@@H]1[C@H](O)[C@H](O)[C@@H](O)[C@H](O)[C@H]1O
- a fatty acid [fatty acid anion]: CHEBI:28868; formula CO2R, charge -1; SMILES *C(=O)[O-]
- H(+) [hydron]: CHEBI:15378; formula H, charge 1; SMILES [H+]
Reaction SMILES (left to right): *C(=O)OC[C@H](COP(=O)([O-])O[C@@H]1[C@H](O)[C@H](O)[C@@H](O)[C@H](O)[C@H]1O)OC(*)=O.[H]O[H]>>*C(=O)OC[C@@H](O)COP(=O)([O-])O[C@@H]1[C@H](O)[C@H](O)[C@@H](O)[C@H](O)[C@H]1O.*C(=O)[O-].[H+]
Status: approved, chemically balanced.
Gene Ontology function: GO:0050185 phosphatidylinositol deacylase activity
Cross-references: MetaCyc PHOSPHATIDYLINOSITOL-DEACYLASE-RXN; KEGG R03360
Specific form of: a glycerophospholipid + H2O = a 1-acyl-sn-glycero-3-phospholipid + a fatty acid + H(+) (RHEA:67420)

Literature: PMID:7087686, PMID:7083039
